NDUFB6
Organism: Homo sapiens
Identifier: O95139
Protein name: NADH dehydrogenase [ubiquinone] 1 beta subcomplex subunit 6

Regulation collected from pathway and interaction resources:
- CCNB1+CDK1 complex activates NDUFB6 [SIGNOR; PMID 24746669]
- CDK1 (Cyclin-dependent kinase 1) activates NDUFB6 [PhosphoSite, SIGNOR; PMID 24746669]
- MYC (Myc proto-oncogene protein) activates NDUFB6 [SPIKE; PMID 17093053]
- FOXP3 (Forkhead box protein P3) regulates transcription of NDUFB6 [HTRIdb; PMID 20554955]
- Phosphorylation at Thr5 by CDK1 [PhosphoSite]
- Phosphorylation at Ser29 by CDK1 [PhosphoSite, SIGNOR; PMID 24746669]; CCNB1 [SIGNOR; PMID 24746669]
- Phosphorylation at Ser55 by CDK1 [PhosphoSite, SIGNOR; PMID 24746669]; CCNB1 [PhosphoSite, SIGNOR; PMID 24746669]

Intercellular roles and location: intracellular, transmembrane, transmembrane predicted